MNXR198107: (2E)-3-(cis-5,6-dihydroxycyclohexa-1,3-dien-1-yl)prop-2-enoate:NAD+ oxidoreductase

Reaction: NADH + H(+) + (2E)-3-(2,3-dihydroxyphenyl)prop-2-enoate = (2E)-3-(cis-5,6-dihydroxycyclohexa-1,3-dien-1-yl)prop-2-enoate + NAD(+)
Mass and charge balanced.
Compounds:
- NADH (MNXM10; chebi:57945), C21H27N7O14P2, charge -2, SMILES NC(=O)C1=CN([C@@H]2O[C@H](COP(=O)([O-])OP(=O)([O-])OC[C@H]3O[C@@H](N4C=NC5=C4N=CN=C5N)[C@H](O)[C@@H]3O)[C@@H](O)[C@H]2O)C=CC1
- H(+) (MNXM1; mnx:PROTON), H, charge 1, SMILES [H+]
- (2E)-3-(2,3-dihydroxyphenyl)prop-2-enoate (MNXM726801; chebi:58642), C9H7O4, charge -1, SMILES O=C([O-])/C=C/C1=C(O)C(O)=CC=C1
- (2E)-3-(cis-5,6-dihydroxycyclohexa-1,3-dien-1-yl)prop-2-enoate (MNXM1371274; chebi:61451), C9H9O4, charge -1, SMILES O=C([O-])/C=C/C1=CC=C[C@H](O)[C@@H]1O
- NAD(+) (MNXM8; chebi:57540), C21H26N7O14P2, charge -1, SMILES NC(=O)C1=CC=C[N+]([C@@H]2O[C@H](COP(=O)([O-])OP(=O)([O-])OC[C@H]3O[C@@H](N4C=NC5=C4N=CN=C5N)[C@H](O)[C@@H]3O)[C@@H](O)[C@H]2O)=C1
EC numbers: 1.3.1.87 (3-(cis-5,6-dihydroxycyclohexa-1,3-dien-1-yl)propanoate dehydrogenase)

The same reaction in each source database:
- KEGG R06785 ((2E)-3-(cis-5,6-dihydroxycyclohexa-1,3-dien-1-yl)prop-2-enoate:NAD+ oxidoreductase): cis-3-(3-Carboxyethenyl)-3,5-cyclohexadiene-1,2-diol + NAD+ <=> trans-2,3-Dihydroxycinnamate + NADH + H+
- Rhea 25066: (2E)-3-(cis-5,6-dihydroxycyclohexa-1,3-dien-1-yl)prop-2-enoate + NAD(+) = (2E)-3-(2,3-dihydroxyphenyl)prop-2-enoate + NADH + H(+)
- ModelSEED rxn04600 ((2E)-3-(cis-5,6-dihydroxycyclohexa-1,3-dien-1-yl)prop-2-enoate:NAD+ oxidoreductase; 2,3-dihydroxy-2,3-dihydro-phenylpropionate dehydrogenase; 3-(cis-5,6-dihydroxycyclohexa-1,3-dien-1-yl)propanoate dehydrogenase; 3-(cis-5,6-dihydroxycyclohexa-1,3-dien-1-yl)propanoate:NAD+ oxidoreductase; R06785; cis-dihydrodiol dehydrogenase; hcaB (gene name)): NAD + cis-3-(3-Carboxyethenyl)-3,5-cyclohexadiene-1,2-diol = NADH + H+ + 2,3-dihydroxicinnamic acid
